SynGO synapse annotation of RPL38
Organism: Homo sapiens
Type: Gene Ontology causal activity model
Rationale: Human PSD was isolated from neocortical biopsies of nine adults and subjected to mass-spectrometry analysis. Supplementary Table 12 lists 748 proteins that were detected in all three replicates ("consensus hPSD").. Experimental description: "Biopsies of adults"
Gene products: RPL38

Annotated activities:
1. activity of RPL38 [cell fractionation, mass spectrometry: PMID 21170055]
   occurs in: postsynaptic density (part of neocortex) [PMID 21170055]